5 reactions in ModelSEED biochemistry, ordered through shared intermediates.

1. leucocyanidin,2-oxoglutarate:oxygen oxidoreductase (rxn02979): O2 + 2-Oxoglutarate + cis-3,4-Leucopelargonidin => 2 H2O + CO2 + Succinate + Pelargonidin. EC 1.14.11.-, 1.14.11.19
2. UDP-glucose:anthocyanidin 3-O-D-glucosyltransferase (rxn04389): UDP-glucose + Pelargonidin <=> UDP + H+ + Pelargonidin 3-glucoside. EC 2.4.1.115; dG'0 -18.4 +/- 0.5 kcal/mol (eQuilibrator)
3. unnamed reaction (rxn42594): O2 + 2-Oxoglutarate + cis-3,4-Leucopelargonidin => H2O + CO2 + Succinate + H+ + (4S)-2,3-dehydroleucopelargonidin
4. unnamed reaction (rxn42324): H+ + (4S)-2,3-dehydroleucopelargonidin <=> H2O + Pelargonidin
5. PELUDP-RXN.c (rxn20506): Pelargonidin + UDP-GLUCOSE <=> UDP + H+ + Pelargonidin 3-glucoside. EC 2.4.1.115; dG'0 -19.0 +/- 0.4 kcal/mol (eQuilibrator)

Name of this MetaCyc pathway: anthocyanin biosynthesis (pelargonidin 3-O-glucoside)
Classes: Anthocyanin Biosynthesis; Flavonoid Biosynthesis; Phenylpropanoid Derivative Biosynthesis; Secondary Metabolite Biosynthesis